Reaction: AH2 (MNXM1102421) + 4-Isopropenyl-2-oxy-cyclohexanecarboxyl-CoA (MNXM1370797) = A (MNXM35) + 2-hydroxy-4-isopropenylcyclohexane-1-carbonyl-CoA (MNXM739343)
Not balanced or not checked.

The same reaction in each source database:
- ModelSEED: 2-Hydroxy-4-isopropenylcyclohexane-1-carboxyl-CoA + A = 4-Isopropenyl-2-oxy-cyclohexanecarboxyl-CoA + AH2

Names: R06370
EC numbers: 1.1.-.-
Source identifiers: ModelSEED rxn07103
MetaNetX MNXR135495
